7,9,9'-tricis-Neurosporene (cpd21005) in ModelSEED biochemistry

formula C40H58, charge 0, mass 538.0; SMILES CC(C)=CCC/C(C)=C/C=C\C(C)=C/C=C/C(C)=C/C=C/C=C(C)/C=C/C=C(/C)CC/C=C(\C)CCC=C(C)C; InChIKey ATCICVFRSJQYDV-IFJQPPEWSA-N

Synonyms: (9Z,7'Z,9'Z)-7,8-dihydro-psi,psi-carotene; 7,9,9'-cis-neurosporene; 7,9,9'-tri-cis-neurosporene; 7,9,9'-tri-cis-Neurosporene; 7-cis,9-cis,9'-cis-7',8'-dihydro-psi,psi-carotene; proneurosporene; tri-cis-neurosporene

KEGG C19759; MetaCyc CPD-7524; ChEBI 62463

Formed in:
- 9,9'-Di-cis-zeta-carotene + C15602 <=> 7,9,9'-tricis-Neurosporene + p-Hydroquinone (rxn16499, EC 1.3.5.6)
- 9,9'-Di-cis-zeta-carotene + ETR-Quinones <=> 7,9,9'-tricis-Neurosporene + ETR-Quinols (rxn21668)
- O2 + 9,9'-Di-cis-zeta-carotene + Donor-H2 <=> 2 H2O + 7,9,9'-tricis-Neurosporene + Acceptor (rxn28189, EC 1.3.5.6)
- 9,9'-Di-cis-zeta-carotene <=> 2 H+ + 7,9,9'-tricis-Neurosporene (rxn31006)
- 9,9'-Di-cis-zeta-carotene + 2-Demethylmenaquinone 8 <=> 2-Demethylmenaquinol 8 + 7,9,9'-tricis-Neurosporene (rxn37054)
- 9,9'-Di-cis-zeta-carotene + Ubiquinone-8 => Ubiquinol-8 + 7,9,9'-tricis-Neurosporene (rxn37055)
- Ubiquinone-9 + 9,9'-Di-cis-zeta-carotene => 7,9,9'-tricis-Neurosporene + ubiquinol(9) (rxn37056)
- Ubidecarenone + 9,9'-Di-cis-zeta-carotene => 7,9,9'-tricis-Neurosporene + ubiquinol(10) (rxn37057)
- Phytonadiol + 7,9,7',9'-Tetra-cis-lycopene => Vitamin K1 + 7,9,9'-tricis-Neurosporene (rxn37058)
- 2 H+ + Plastoquinone A + 9,9'-Di-cis-zeta-carotene <=> 7,9,9'-tricis-Neurosporene + plastoquinol A (rxn37617, EC 1.3.5.6)
- 9,9'-Di-cis-zeta-carotene + Ubiquinone-8 <=> 7,9,9'-tricis-Neurosporene + ubiquinol(8) (rxn37618, EC 1.3.5.6)
- 9,9'-Di-cis-zeta-carotene + a_quinone <=> 7,9,9'-tricis-Neurosporene + a quinol (rxn49981)
Consumed in:
- C15602 + 7,9,9'-tricis-Neurosporene <=> 7,9,7',9'-Tetra-cis-lycopene + p-Hydroquinone (rxn16501, EC 1.3.5.6)
- 7,9,9'-tricis-Neurosporene + ETR-Quinones <=> 7,9,7',9'-Tetra-cis-lycopene + ETR-Quinols (rxn21697)
- 7,9,9'-tricis-Neurosporene <=> 9'-cis-neurosporene (rxn21783, EC 5.2.1.-)
- 7,9,9'-tricis-Neurosporene <=> 2 H+ + 7,9,7',9'-Tetra-cis-lycopene (rxn31007)
- Phytonadiol + 7,9,9'-tricis-Neurosporene => Vitamin K1 + 9,9'-Di-cis-zeta-carotene (rxn37053)
- 2-Demethylmenaquinone 8 + 7,9,9'-tricis-Neurosporene <=> 7,9,7',9'-Tetra-cis-lycopene + 2-Demethylmenaquinol 8 (rxn37059)
- Ubiquinone-8 + 7,9,9'-tricis-Neurosporene => 7,9,7',9'-Tetra-cis-lycopene + Ubiquinol-8 (rxn37060)
- Ubiquinone-9 + 7,9,9'-tricis-Neurosporene => 7,9,7',9'-Tetra-cis-lycopene + ubiquinol(9) (rxn37061)
- Ubidecarenone + 7,9,9'-tricis-Neurosporene => 7,9,7',9'-Tetra-cis-lycopene + ubiquinol(10) (rxn37062)
- 2 H+ + Plastoquinone A + 7,9,9'-tricis-Neurosporene <=> 7,9,7',9'-Tetra-cis-lycopene + plastoquinol A (rxn37619, EC 1.3.5.6)
- Ubiquinone-8 + 7,9,9'-tricis-Neurosporene <=> 7,9,7',9'-Tetra-cis-lycopene + ubiquinol(8) (rxn37620, EC 1.3.5.6)
- 7,9,9'-tricis-Neurosporene + a_quinone <=> 7,9,7',9'-Tetra-cis-lycopene + a quinol (rxn49982)